Acetic ester (cpd11966) in ModelSEED biochemistry

formula C2H3O2R, charge 0, mass 60.0; SMILES *OC(C)=O

Synonyms: Acetate-esters; Acetyl ester; Acetylated-Acetyl-Acceptors; acetate esters; acetates; acetyl esters; an acetate ester; an acetic ester

KEGG C01883; MetaCyc Acetate-esters, Acetylated-Acetyl-Acceptors; ChEBI 47622; BiGG aces

Formed in:
- Acetyl-CoA + Alcohol <=> CoA + Acetic ester (rxn05875, EC 2.3.1.84)
- Acetic ester [inside] <=> Acetic ester [outside] (rxn13214)
- Acetyl-CoA + Ethanol <=> CoA + Acetic ester (rxn13367)
- Acetyl-CoA + Alcohols <=> CoA + Acetic ester (rxn46185)
Consumed in:
- H2O + Acetic ester <=> Acetate + Alcohol + H+ (rxn05876, EC 3.1.1.6)
- H2O + Acetic ester <=> Acetate + H+ + Ethanol (rxn13217)
- H2O + Acetic ester <=> Acetate + H+ + Alcohols (rxn43136)
- Acetic ester + ALGINATE <=> Acetylated-Alginate (rxn48137)